Kuwahara2010_Fimbriation_Switch_28C (BioModels MODEL1004010000)

Publication: PMID 20361050

This the detailed model for 28°C from the article:
Temperature Control of Fimbriation Circuit Switch in Uropathogenic Escherichia coli : Quantitative Analysis via Automated Model Abstraction.
Hiroyuki Kuwahara, Chris J. Myers and Michael S. Samoilov PLoS Comput Biol. 2010 6(3): e1000723. doi: 10.1371/journal.pcbi.1000723 ,
Abstract:
Uropathogenic Escherichia coli (UPEC) represent the predominant cause of urinary tract infections (UTIs). A key UPEC molecular virulence mechanism is type 1 fimbriae, whose expression is controlled by the orientation of an invertible chromosomal DNA element—the fim switch. Temperature has been shown to act as a major regulator of fim switching behavior and is overall an important indicator as well as functional feature of many urologic diseases, including UPEC host-pathogen interaction dynamics. Given this panoptic physiological role of temperature during UTI progression and notable empirical challenges to its direct in vivo studies, in silico modeling of corresponding biochemical and biophysical mechanisms essential to UPEC pathogenicity may significantly aid our understanding of the underlying disease processes. However, rigorous computational analysis of biological systems, such as fim switch temperature control circuit, has hereto presented a notoriously demanding problem due to both the substantial complexity of the gene regulatory networks involved as well as their often characteristically discrete and stochastic dynamics. To address these issues, we have developed an approach that enables automated multiscale abstraction of biological system descriptions based on reaction kinetics. Implemented as a computational tool, this method has allowed us to efficiently analyze the modular organization and behavior of the E. coli fimbriation switch circuit at different temperature settings, thus facilitating new insights into this mode of UPEC molecular virulence regulation. In particular, our results suggest that, with respect to its role in shutting down fimbriae expression, the primary function of FimB recombinase may be to effect a controlled down-regulation (rather than increase) of the ON-to-OFF fim switching rate via temperature-dependent suppression of competing dynamics mediated by recombinase FimE. Our computational analysis further implies that this down-regulation mechanism could be particularly significant inside the host environment, thus potentially contributing further understanding toward the development of novel therapeutic approaches to UPEC-caused UTIs.
This model is parametrized for 28°C. Some parameters and initial conditions are temperature dependent and have to be changed to simulate other conditions as listed in table 4 (doi: 10.1371/journal.pcbi.1000723.t004 ), table 5(doi: 10.1371/journal.pcbi.1000723.t005 ) and 6(doi: 10.1371/journal.pcbi.1000723.t006 ) and supplement S1 (doi: 10.1371/journal.pcbi.1000723.s001 ) of the publication.


Species
- FimE: initial 100
- FimB: initial 74
- Lrp: initial 2
- IHF: initial 10
- HNS: initial 30000
- RNAP: initial 30
- switch: initial 0
- PfimE: initial 1
- PfimB: initial 1
- s4: initial 0
- PfimB_RNAP: initial 0
- PfimE_HNS: initial 0
- Prom: initial 1
- s6: initial 0
- s25: initial 0
- s22: initial 0
- s21: initial 0
- s23: initial 0
- s19: initial 0
- s8: initial 0
- PfimE_RNAP: initial 0
- PfimB_HNS: initial 0
- s17: initial 0
- s20: initial 0
- s7: initial 0
- s5: initial 0
- s2: initial 0
- s26: initial 0
- s3: initial 0
- s18: initial 0
- s24: initial 0

Reactions
1. r19: FimE + 2 Lrp + Prom <=> s19
   rate = kf_r19 * Lrp^2 * Prom * FimE - kr_r19 * s19
2. r8: IHF + 3 Lrp + Prom + FimB <=> s8
   rate = kf_r8 * FimB * Lrp^3 * IHF * Prom - kr_r8 * s8
3. prod6: s6 => switch + s6
   rate = k_prod6 * s6
4. r22: 3 Lrp + Prom + FimB <=> s22
   rate = kf_r22 * Lrp^3 * Prom * FimB - kr_r22 * s22
5. prod5: s5 => s5 + switch
   rate = k_prod5 * s5
6. r26: IHF + 3 Lrp + Prom <=> s26
   rate = kf_r26 * Lrp^3 * IHF * Prom - kr_r26 * s26
7. r17: FimE + Prom <=> s17
   rate = kf_r17 * FimE * Prom - kr_r17 * s17
8. r2: IHF + Prom <=> s2
   rate = kf_r2 * IHF * Prom - kr_r2 * s2
9. r4: IHF + Prom + FimB <=> s4
   rate = kf_r4 * IHF * FimB * Prom - kr_r4 * s4
10. r7: 2 Lrp + IHF + Prom + FimB <=> s7
   rate = kf_r7 * Prom * IHF * Lrp^2 * FimB - kr_r7 * s7
11. r23: 2 Lrp + Prom <=> s23
   rate = kf_r23 * Lrp^2 * Prom - kr_r23 * s23
12. prod4: s4 => s4 + switch
   rate = k_prod4 * s4
13. r24: 3 Lrp + Prom <=> s24
   rate = kf_r24 * Lrp^3 * Prom - kr_r24 * s24
14. r3: FimE + IHF + Prom <=> s3
   rate = kf_r3 * FimE * IHF * Prom - kr_r3 * s3
15. r25: IHF + 2 Lrp + Prom <=> s25
   rate = kf_r25 * Lrp^2 * Prom * IHF - kr_r25 * s25
16. r18: Prom + FimB <=> s18
   rate = kf_r18 * FimB * Prom - kr_r18 * s18
17. prod3: s3 => switch + s3
   rate = k_prod3 * s3
18. prod8: s8 => s8 + switch
   rate = k_prod8 * s8
19. r5: FimE + 2 Lrp + IHF + Prom <=> s5
   rate = kf_r5 * IHF * FimE * Lrp^2 * Prom - kr_r5 * s5
20. prod7: s7 => s7 + switch
   rate = k_prod7 * s7
21. r21: 2 Lrp + Prom + FimB <=> s21
   rate = kf_r21 * Lrp^2 * FimB * Prom - kr_r21 * s21
22. r20: FimE + 3 Lrp + Prom <=> s20
   rate = kf_r20 * FimE * Lrp^3 * Prom - kr_r20 * s20
23. r6: FimE + 3 Lrp + IHF + Prom <=> s6
   rate = kf_r6 * IHF * FimE * Prom * Lrp^3 - kr_r6 * s6
24. Deg_FimB: FimB => (nothing)
   rate = k_Deg_FimB * FimB
25. r_PfimB_HNS: PfimB + HNS <=> PfimB_HNS
   rate = kf_r_PfimB_HNS * PfimB * HNS - kr_r_PfimB_HNS * PfimB_HNS
26. Prod_FimB: PfimB_RNAP => FimB + PfimB_RNAP
   rate = k_Prod_FimB * PfimB_RNAP
27. r_PfimE_HNS: PfimE + HNS <=> PfimE_HNS
   rate = kf_r_PfimE_HNS * PfimE * HNS - kr_r_PfimE_HNS * PfimE_HNS
28. r_PfimE_RNAP: RNAP + PfimE <=> PfimE_RNAP
   rate = kf_r_PfimE_RNAP * PfimE * RNAP - kr_r_PfimE_RNAP * PfimE_RNAP
29. Deg_FimE: FimE => (nothing)
   rate = k_Deg_FimE * FimE
30. r_PfimB_RNAP: RNAP + PfimB <=> PfimB_RNAP
   rate = kf_r_PfimB_RNAP * PfimB * RNAP - kr_r_PfimB_RNAP * PfimB_RNAP
31. Prod_FimE: PfimE_RNAP => FimE + PfimE_RNAP
   rate = k_Prod_FimE * PfimE_RNAP

Parameters
PfimE_total = 1; kf_r_PfimE_RNAP = 0.333333; kr_r_PfimE_RNAP = 10; kf_r_PfimE_HNS = 0.000666667; kr_r_PfimE_HNS = 10; k_Prod_FimE = 0.666667; k_Deg_FimE = 0.001625; PfimB_total = 1; k_Prod_FimB = 0.666667; kf_r_PfimB_RNAP = 0.333333; kr_r_PfimB_RNAP = 10; kf_r_PfimB_HNS = 0.00113379
kr_r_PfimB_HNS = 10; k_Deg_FimB = 0.001625; Prom_total = 1; k_prod3 = 6.53e-08; k_prod4 = 6.5e-07; k_prod5 = 0.0003; k_prod6 = 8e-05; k_prod7 = 3.7e-06; k_prod8 = 7.5e-07; kf_r2 = 2.66428; kf_r3 = 0.0474271; kf_r4 = 0.0474271
kf_r5 = 0.0119426; kf_r6 = 0; kf_r7 = 0.0119426; kf_r8 = 0; kf_r17 = 0.0178011; kf_r18 = 0.0178011; kf_r19 = 0.00448247; kf_r20 = 0; kf_r21 = 0.00448247; kf_r22 = 0; kf_r23 = 0.251809; kf_r24 = 0
kf_r25 = 0.67089; kf_r26 = 0; kr_r2 = 1; kr_r3 = 1; kr_r4 = 1; kr_r5 = 1; kr_r6 = 1; kr_r7 = 1; kr_r8 = 1; kr_r17 = 1; kr_r18 = 1; kr_r19 = 1
kr_r20 = 1; kr_r21 = 1; kr_r22 = 1; kr_r23 = 1; kr_r24 = 1; kr_r25 = 1; kr_r26 = 1